Variant: CDC6 mutation
KEGG variant 990v1, Homo sapiens
Type: Loss of function
Gene: CDC6  cell division cycle 6

## Variations
mutations; OmimVar: 602627

## Networks
DNA replication (nt06509)

## Diseases
Meier-Gorlin syndrome (H01889)

## References
Bicknell LS et al. Mutations in the pre-replication complex cause Meier-Gorlin syndrome. Nat Genet 43:356-9 (2011) doi:10.1038/ng.775
